bemcentinib
Homo sapiens, Comparative Toxicogenomics Database, MeSH C548378

Bemcentinib results in decreased expression of mRNA:
- AXIN2, HIF1A, MYC (PMID 34140003)

Bemcentinib results in decreased expression of protein modified form:
- AXL (PMID 26206560)

Effects on cell and tissue processes:
- [bemcentinib co-treated with Tretinoin] results in decreased cellular metabolic process, in Granulocyte Precursor Cells, Cell Line, Tumor (PMID 34140003)
- bemcentinib results in decreased cellular metabolic process, in K562 Cells (PMID 34140003)
- bemcentinib results in decreased cellular metabolic process, in Granulocyte Precursor Cells, Cell Line, Tumor (PMID 34140003)
- bemcentinib results in increased DNA catabolic process, endonucleolytic, in Granulocyte Precursor Cells, Cell Line, Tumor (PMID 34140003)
- bemcentinib results in increased DNA catabolic process, endonucleolytic, in K562 Cells (PMID 34140003)
